Transcription factor: ERG (ETS transcription factor ERG)
Organism: Homo sapiens
Source: TRRUST v2
Content: regulatory links found by sentence-based text mining and checked by hand

Activated targets (10):
- ADAMTS1 (ADAM metallopeptidase with thrombospondin type 1 motif 1): PMID 19396168
- CXCR4 (C-X-C motif chemokine receptor 4): PMID 19396168, 23918819
- ENG (endoglin): PMID 22235125, 19359602
- EPB41L4B (erythrocyte membrane protein band 4.1 like 4B): PMID 20860828
- ERG (ETS transcription factor ERG): PMID 21536859
- PIM1 (Pim-1 proto-oncogene, serine/threonine kinase): PMID 22140532
- SPP1 (secreted phosphoprotein 1): PMID 21669963
- VIM (vimentin): PMID 8895512
- VWF (von Willebrand factor): PMID 22235125, 19359602, 9444957
- WNT11 (Wnt family member 11): PMID 21242973

Repressed targets (5):
- CXCL8 (C-X-C motif chemokine ligand 8): PMID 19359602, 22235125
- EPB41L3 (erythrocyte membrane protein band 4.1 like 3): PMID 20860828
- FGF2 (fibroblast growth factor 2): PMID 12137767
- ICAM1 (intercellular adhesion molecule 1): PMID 22235125
- ILK (integrin linked kinase): PMID 23027626

Targets reported both ways (1):
- TDRD1 (tudor domain containing 1): PMID 23319146, 23555854

Targets, direction not stated (11):
- TFF3 (trefoil factor 3): PMID 21170267
- SOX4 (SRY-box transcription factor 4): PMID 24435928
- ZEB1 (zinc finger E-box binding homeobox 1): PMID 21747944
- CRISP3 (cysteine rich secretory protein 3): PMID 21814574
- HMOX1 (heme oxygenase 1): PMID 10022513
- KCNN2 (potassium calcium-activated channel subfamily N member 2): PMID 23185447
- ICAM2 (intercellular adhesion molecule 2): PMID 10574717, 19359602
- TMPRSS2 (transmembrane serine protease 2): PMID 24418414
- HPGD (15-hydroxyprostaglandin dehydrogenase): PMID 21178489
- H4C13 (H4 clustered histone 13): PMID 23185447
- CDH5 (cadherin 5): PMID 19359602
